Sulfides
organism not stated, Comparative Toxicogenomics Database, MeSH D013440

Interactions in context:
- Sulfides binds to and results in decreased activity of MC1R protein (PMID 19996949)
